# IL12A-IL12B-IL12RB1 complex

Organism: Homo sapiens
Source: CORUM
Purification: cosedimentation; scintillation proximity assay
Reference: PMID 9498755

Subunits (3):
- IL12A (interleukin 12A): Interleukin-12 subunit alpha
- IL12B (interleukin 12B): Interleukin-12 subunit beta
- IL12RB1 (interleukin 12 receptor subunit beta 1): Interleukin-12 receptor subunit beta-1

Functions: signaling
